n-hexanal
Rattus norvegicus, Comparative Toxicogenomics Database, MeSH C010463

N-hexanal results in decreased expression of mRNA:
- Mir101a, Mir1188, Mir1224, Mir1249, Mir1306, Mir136, Mir145, Mir153, Mir181b1, Mir184, Mir188, Mir190a, Mir193a, Mir200a, Mir201, Mir217, Mir221, Mir224, Mir292, Mir299b, Mir29b2, Mir3075, Mir3102, Mir326, Mir327, Mir328b, Mir337, Mir341, Mir3568, Mir3582, Mir3585, Mir3594, Mir376a, Mir376c, Mir381, Mir382, Mir411, Mir421, Mir425, Mir431, Mir433, Mir483, Mir541, Mir6315, Mir6317-1, Mir6332, Mir664-2, Mir667, Mir678, Mir7b, Mirlet7f-1, Scarna3, Snora58 (PMID 26403475)

N-hexanal affects the expression of mRNA:
- Adh6, Ccl12, Cebpd, Ddit4, Klf2 (PMID 26880647)

N-hexanal results in increased expression of mRNA:
- Chga, Mir132 (PMID 26403475)

Interactions in context:
- ALDH1A2 protein results in increased oxidation of n-hexanal (PMID 23220587)
